Compound: 6-Hydroxyluteolin 7-glucoside
KEGG compound C17763

## Properties
* Formula: C21H20O12
* Exact mass: 464.0955
* Mol weight: 464.37

## Classification
* Lipids > PK  Polyketides > PK12 Flavonoids > PK1211 Flavones and Flavonols

## Cross-references
* CAS: 54300-65-1
* PubChem: 163311811
* LIPIDMAPS: LMPK12111184
* KNApSAcK: C00004386
